ZCCHC8 (zinc finger, CCHC domain containing 8)
Signalling relations curated in SPIKE. Organism: Homo sapiens.

- Upstream: ATR regulates (effect not stated) ZCCHC8 by phosphorylation. QIN [Mu 2007, PMID 17478428]
- Upstream: ATM regulates (effect not stated) ZCCHC8 by phosphorylation [Matsuoka 2007, PMID 17525332]
- Interacts with: PRPF40A (IP) [PMID 15231748, 16713569]